Organism: Homo sapiens
Source: PhosphoSitePlus regulatory sites

Modified sites with a known effect (2):
- S5 phosphorylation: ___MPSKsLVMEYLA | function: intracellular localization | process: apoptosis, altered; cell adhesion, altered | note: associated with anoikis (cell death induced by detachment from the extracellular matrix) | PMID 18703509
- S87 phosphorylation: GKVAAQCsHAAVSAY | domain PTH2 | process: apoptosis, altered; cell adhesion, altered | note: associated with anoikis (cell death induced by detachment from the extracellular matrix) | PMID 18703509

Protein: PTRH2 (peptidyl-tRNA hydrolase 2)
Protein type: EC 3.1.1.29; Hydrolase; Mitochondrial
UniProt: Q9Y3E5
